# RALGAPA2
Type: protein
Organism: Homo sapiens
Identifier: Q2PPJ7
Protein name: Ral GTPase-activating protein subunit alpha-2

Curated causal relations that act on it:
AKT2 (RAC-beta serine/threonine-protein kinase) down-regulates the activity of RALGAPA2 by phosphorylation at Ser486 (SSWGRTYsFTSAMSR), Thr715 (PMRFRSAtTSGAPGV), Ser696 (TTVGRSFsLSWRSHP); target in RalGAP2.
  Evidence (PMID 21148297; Mus musculus): RGC2 is an endogenous substrate for Akt2 downstream of PI 3-kinase. kt2 directly phosphorylated all three sites on RGC2 (Figure 5A).
  Evidence (PMID 21148297; Mus musculus): RGC2 is an endogenous substrate for Akt2 downstream of PI 3-kinase